Pathway figure: DNA double-strand break repair mechanisms and PARP inhibitor function
Paper: Germline Mutations in Other Homologous Recombination Repair-Related Genes Than BRCA1/2: Predictive or Prognostic Factors?. Laura Cortesi, et al. J Pers Med. 2021 Apr;11(4):245. PMC8066561, F1
Automatic matches of the figure's words to Homo sapiens gene names (unchecked): SSB, RAD50, MRE11, ATM, ATR, BARD1, BRCA1, FANCD2, CHEK1, CHEK2, PALB2, XRCC4

Caption: Overview of DNA double-strand break repair mechanisms and PARP inhibitor function. When DNA single-strand break (SSB) occurs, poly (ADP-ribose) polymerase (PARP) recruitment and activation leads to SSB repair through NAD+poly(ADP-ribosyl)ation (PARylation) of histones and chromatin remodeling enzymes and recruitment of PARP-dependent DNA-repair proteins (A). In the presence of PARP inhibitor (PARPi), PARP recruited to DNA SSB is no longer able to activate PARP-dependent repair systems and to dissociate from DNA-determining fork replication collapse during DNA replication (B). The collapsed replication fork creates a DNA double-strand break (DSB) that, in homologous recombination (HR)-proficient cells, is mainly repaired by the error-free mechanism of HR. MRN complex (Mre11, Rad50, and Nbs1) initiates DNA end resection, leading to the formation of single-strand DNA (ssDNA) at the extremity of the DSB; ssDNA is protected from degradation by the loading of replication protein A (RPA). The MRN complex recruits and activates ataxia telangiectasia mutated (ATM); ATM and RPA contribute to ataxia telangiectasia and Rad3-related (ATR) activation. Once activated, ATM and ATR phosphorylate several proteins involved in the HR pathway, such as checkpoint kinases 1 and 2 (CHEK1/2). Besides, ATM, ATR, and CHEK1/2 regulate cell cycle arrest after the DSB. Fanconi anemia complementation group D2 (FANCD2) contributes to breast cancer 1 (BRCA1) activation once monoubiquitinated by Fanconi anemia complementation (FANC) and phosphorylated by ATM. The complex BRCA1- BRCA1-associated RING domain 1 (BARD1) facilitates DNA end resection and interacts with the bridging protein partner and localizer of BRCA2 (PALB2) phosphorylated by CHEK2. PALB2 promotes the recruitment of breast cancer 2 (BRCA2). PALB2 and BRCA2 remove RPA and facilitate the assembly of the RAD51 recombinase nucleoprotein filament. RAD51 nucleoprotein filament, Shu complex (which consists of four proteins, Shu1, Shu2, Csm2, and Psy3), and RAD51 paralogs mediate the D-loop formation and strand invasion of ssDNA into the intact sister chromatid, searching a homologous template for DNA synthesis by DNA polymerase (DNA pol). The repaired DNA is resolved by synthesis-dependent strand annealing (C). In HR-deficient cells, DSB is mainly repaired by the more error-prone template-independent mechanism of non-homologous end-joining (NHEJ). DNA ends are recognized by the Ku70/80 heterodimer, which recruits DNA-dependent protein kinases (DNA-PKs). The X-ray repair cross complementing 4 (XRCC4)-DNA Ligase IV-XRCC4-like factor (XLF) ligation complex seals the break. However, DNA ends can degrade, leading to incorrect DSB repair (D).
